Organism: Homo sapiens
Source: HGNC, mainclass

Members (4):
DLG1, LLGL1, LLGL2, SCRIB

Category: Scribble complex